Organism: Homo sapiens

Receptors in cell-cell communication lists:
TAAR1 (Trace amine-associated receptor 1): listed by MetaLinksDB; metabolite activation; metabolite binding; score 855

Ligand: 2-Phenylethanol